Organism: Bacillus subtilis 168
Source: SubtiWiki

Genes in order:
1. ispE (BSU_00460): 4-diphosphocytidyl-2-C-methyl-D-erythritol kinase
2. purR (BSU_00470): transcription repressor of the pur operon
3. yabJ (BSU_00480): 2-iminobutanoate/2-iminopropanoate deaminase

Repressed by: purR

Operon: ispE to yabJ operon
